NFATC3 (nuclear factor of activated T-cells, cytoplasmic, calcineurin-dependent 3)
Signalling relations curated in SPIKE. Organism: Homo sapiens.

Member of: NFATs (family)
Upstream: PPP3CB activates (+) NFATC3 by dephosphorylation [Kondo 2003, PMID 12594826]
Upstream: PPP3CA activates (+) NFATC3 by dephosphorylation [Kondo 2003, PMID 12594826]
Interacts with: PER3 [PMID 19179536]